2-carboxyethyl-CoM (cpd32472) in ModelSEED biochemistry

formula C4H6O5S2, charge -2, mass 198.208; SMILES O=C([O-])CSCCS(=O)(=O)[O-]; InChIKey BMVIOTAEQYMCSL-UHFFFAOYSA-L

MetaCyc CPD-19008

Formed in:
- NADP + Malonate + CoM <=> NADPH + CO2 + 2-carboxyethyl-CoM (rxn42368, EC 1.8.1.5)
- H2O + 2 NAD + 2-hydroxyethyl-CoM <=> 2 NADH + 3 H+ + 2-carboxyethyl-CoM (rxn42379, EC 1.1.1.M24)
- H2O + NAD + 2-oxoethyl-CoM => NADH + 2 H+ + 2-carboxyethyl-CoM (rxn43879)